Ift80 (MGI:MGI:1915509)
GO-CAM causal activity model. Organism: Mus musculus.

Annotated activities:
- Ift80 acts causally upstream of or within chondrocyte differentiation (results in acquisition of features of chondrocyte) [PMID 23333501]
- Ift80 acts causally upstream of or within intraciliary transport [PMID 19253336]
- Ift80 acts causally upstream of or within negative regulation of epithelial cell proliferation [PMID 21703454]
- Ift80 has no recorded molecular function [GO_REF:0000015]
- Ift80 acts causally upstream of or within bone morphogenesis [PMID 21227999]
- Ift80 acts causally upstream of or within smoothened signaling pathway [PMID 21227999]
- Ift80 acts causally upstream of or within negative regulation of non-canonical Wnt signaling pathway [PMID 23333501]
- Ift80 acts causally upstream of or within osteoblast differentiation [PMID 22771375]
- Ift80 acts causally upstream of or within non-motile cilium assembly (occurs in keratinocyte) [PMID 21703454]
- Ift80 acts causally upstream of or within cilium assembly (occurs in stromal cell of bone marrow) [PMID 23333501]
- Ift80 acts causally upstream of or within non-motile cilium assembly (occurs in skeletal muscle myoblast) [PMID 24927541]
- Ift80 acts causally upstream of or within smoothened signaling pathway (occurs in chondrocyte) [PMID 23333501]
- Ift80 acts causally upstream of or within non-motile cilium assembly [PMID 22771375]
Other statements:
- Ift80 (located in centrosome) [PMID 19253336]
- Ift80 (located in ciliary basal body) [PMID 22922713]
- Ift80 (located in cilium (part of stromal cell of bone marrow)) [PMID 23333501]
- Ift80 (located in cilium) [PMID 19253336]
- Ift80 (part of intraciliary transport particle B (part of gonadtroph)) [PMID 23810713]
- Ift80 (part of intraciliary transport particle B) [PMID 19253336]